ANKRD1 (ankyrin repeat domain 1)
Homo sapiens, TRRUST v2

Content: regulatory links found by sentence-based text mining and checked by hand

Repressed targets (1):
- NPPA (natriuretic peptide A): PMID 18273862
